Drug: Omeprazole and sodium bicarbonate
KEGG drug D11706
Also called: Zegerid (TN)

[Properties]
* Component: Omeprazole, Sodium bicarbonate

[Efficacy]
* Anti-ulcerative

[Diseases]
* Duodenal ulcer
* Gastric ulcer
* Gastroesophageal reflux disease

[Metabolism]
* Enzyme: CYP2C19; CYP3A4

[Class]
* Metabolizing enzyme substrate
* DG01639  CYP2C19 substrate
* DG01633  CYP3A/CYP3A4 substrate
* DG02913  CYP3A4 substrate

[Products]
* OMEPRAZOLE AND SODIUM BICARBONATE (ANI Pharmaceuticals), OMEPRAZOLE AND SODIUM BICARBONATE (Ajanta Pharma USA), OMEPRAZOLE AND SODIUM BICARBONATE (Ajanta Pharma USA), OMEPRAZOLE AND SODIUM BICARBONATE (PHOENIX RX LLC), OMEPRAZOLE AND SODIUM BICARBONATE (PHOENIX RX LLC), OMEPRAZOLE AND SODIUM BICARBONATE (ScieGen Pharmaceuticals), OMEPRAZOLE SODIUM BICARBONATE (Cipla USA), OMEPRAZOLE, SODIUM BICARBONATE (Guardian Drug Company), OMEPRAZOLE/BICARBONATE (Proficient Rx LP), OMEPRAZOLE/BICARBONATE (Westminster Pharmaceuticals), OMEPRAZOLE/SODIIUM BICARBONATE (Direct_rx), OMEPRAZOLE/SODIUM BICARBONATE (Strides Pharma Science Limited)

[Classification]
* USP drug classification > Gastrointestinal Agents > Proton Pump Inhibitors > Omeprazole/ Sodium Bicarbonate
* Drug groups > Metabolizing enzyme substrate > DG01639  CYP2C19 substrate
* Drug groups > Metabolizing enzyme substrate > DG01633  CYP3A/CYP3A4 substrate > DG02913  CYP3A4 substrate
* Drug metabolizing enzymes and transporters [br08309.html] > Drug metabolizing enzymes

[Comment]
* Omeprazole is metabolized by CYP2C19 with some contribution from CYP3A4.
* Product: D11706<US>

[Cross-references]
* CAS: 774595-73-2
* PubChem: 405226572
